MNXR192006: Octadecenoate (n-C18:1) exchange

Reaction: (9Z)-octadecenoate (MNXM1364393) [side 1] = (9Z)-octadecenoate (MNXM1364393) [side 2]
Mass and charge balanced. Transport between compartments.
EC numbers: 6.2.1.3 (long-chain-fatty-acid--CoA ligase)

The same reaction in each source database:
- BiGG EX_ocdcea_e (Octadecenoate (n-C18:1) exchange): Octadecenoate (n-C18:1) [model boundary] = Octadecenoate (n-C18:1) [extracellular]
- BiGG FA18111Zh (Fatty acid transport (18:1(11Z))): Octadecenoate (n-C18:1) [cytosol] = Octadecenoate (n-C18:1) [chloroplast]
- BiGG FA1819Zh (Fatty acid transport (18:1(9Z))): Octadecenoate (18:1(9Z)) [cytosol] = Octadecenoate (18:1(9Z)) [chloroplast]
- BiGG OCDCEAt (Octadecenoate n C181 transport in via uniport): Octadecenoate (n-C18:1) [cytosol] = Octadecenoate (n-C18:1) [extracellular]
- BiGG OCDCEAtexi (Octadecenoate (n-C18:1) transport via facilitated irreversible diffusion (extracellular to periplasm)): Octadecenoate (n-C18:1) [periplasm] = Octadecenoate (n-C18:1) [extracellular]
- BiGG OCDEAFABP1tc (Transport of octadecenoyl coA into the enterocytes): 2 Octadecenoate (n-C18:1) [endoplasmic reticulum] = 2 Octadecenoate (n-C18:1) [cytosol]
- BiGG r1301 (Vesicular transport): Octadecenoate (n-C18:1) [endoplasmic reticulum] = Octadecenoate (n-C18:1) [lysosome]
- BiGG r1302 (Vesicular transport): Octadecenoate (n-C18:1) [cytosol] = Octadecenoate (n-C18:1) [lysosome]
- Rhea 33655: (9Z)-octadecenoate(out) = (9Z)-octadecenoate(in)
- SABIO-RK 10346: Oleate [inside] <=> Oleate [outside]
- ModelSEED rxn28606 (TRANS-RXNAVI-26408.ce.brachyexp.OLEATE-CPD_OLEATE-CPD): Oleate [outside] = Oleate [inside]
- ModelSEED rxn33713 (TR_met1011_c_r): Oleate [inside] = Oleate [outside]
- ModelSEED rxn33716 (TR_met1011_c_x): Oleate [inside] = Oleate [outside]
- ModelSEED rxn33717 (TR_met1011_c_p): Oleate [inside] = Oleate [outside]
- ModelSEED rxn34368 (fatty acid transport (18:1(9Z)); R_FA1819Zh): octadecenoate (18:1(9Z)) [outside] = octadecenoate (18:1(9Z)) [inside]
- VMH OCDCEAtex: octadecenoate (n-C18:1) [extracellular] => octadecenoate (n-C18:1) [periplasm]
- VMH OCDCEAtr: octadecenoate (n-C18:1) [extracellular] => octadecenoate (n-C18:1) [cytosol]
- VMH OCDCEAtrpp: octadecenoate (n-C18:1) [periplasm] => octadecenoate (n-C18:1) [cytosol]
- VMH OCDEAFABP1tc: 2 octadecenoate (n-C18:1) [cytosol] => 2 octadecenoate (n-C18:1) [endoplasmic reticulum]
- VMH r1301: octadecenoate (n-C18:1) [lysosome] => octadecenoate (n-C18:1) [endoplasmic reticulum]
- VMH r1302: octadecenoate (n-C18:1) [lysosome] => octadecenoate (n-C18:1) [cytosol]
